ModelSEED biochemistry: transport reactions without an EC number (part 22 of 32)

5116 reactions.

2-Hydroxyethyl-ThPP [inside] <=> 2-Hydroxyethyl-ThPP [outside]
  -, rxn32729
(2E)-Hexadecenoyl-[acp] [inside] <=> (2E)-Hexadecenoyl-[acp] [outside]
  -, rxn32732
OPC6-3-ketoacyl-CoA [inside] <=> OPC6-3-ketoacyl-CoA [outside]
  -, rxn32741
L-Aspartate4-semialdehyde [inside] <=> L-Aspartate4-semialdehyde [outside]
  -, rxn32742; dG'0 0.0 +/- 0.9 kcal/mol (Group contribution)
L-Aspartate4-semialdehyde [inside] <=> L-Aspartate4-semialdehyde [outside]
  -, rxn32744; dG'0 0.0 +/- 0.9 kcal/mol (Group contribution); obsolete duplicate of rxn32742
ATP [inside] <=> ATP [outside]
  -, rxn32746; MetaCyc RXN-14913; also called ABC TRANSPORTER 1; TRANS-RXNBWI-115471.ce; obsolete duplicate of rxn29318, rxn31158, rxn31176, rxn31193
OPC6-3-ketoacyl-CoA [inside] <=> OPC6-3-ketoacyl-CoA [outside]
  -, rxn32751; obsolete duplicate of rxn32741
22alpha-Hydroxy-campesterol [inside] <=> 22alpha-Hydroxy-campesterol [outside]
  -, rxn32755
dTDP [inside] <=> dTDP [outside]
  -, rxn32756; obsolete duplicate of rxn29338, rxn32759
dTDP [inside] <=> dTDP [outside]
  -, rxn32759; obsolete duplicate of rxn29338, rxn32756
(2E)-Hexenoyl-CoA [inside] <=> (2E)-Hexenoyl-CoA [outside]
  -, rxn32761; also called R_Intracellular_trans_Hex_2_enoyl_CoA_transport; obsolete duplicate of rxn31580, rxn32762
(2E)-Hexenoyl-CoA [inside] <=> (2E)-Hexenoyl-CoA [outside]
  -, rxn32762; also called R_Intracellular_trans_Hex_2_enoyl_CoA_transport; obsolete duplicate of rxn31580, rxn32761
1-(9Z-octadecenoyl)-2-hexadecanoyl-3-O-beta-D-galactosyl-sn-glycerol [inside] <=> 1-(9Z-octadecenoyl)-2-hexadecanoyl-3-O-beta-D-galactosyl-sn-glycerol [outside]
  -, rxn32763
6-Phosphosucrose [inside] <=> 6-Phosphosucrose [outside]
  -, rxn32764
1-(9Z-octadecenoyl)-2-hexadecanoyl-3-O-beta-D-galactosyl-sn-glycerol [inside] <=> 1-(9Z-octadecenoyl)-2-hexadecanoyl-3-O-beta-D-galactosyl-sn-glycerol [outside]
  -, rxn32765; obsolete duplicate of rxn32763
6-Phosphosucrose [inside] <=> 6-Phosphosucrose [outside]
  -, rxn32768; obsolete duplicate of rxn32764
ALCTT [inside] <=> ALCTT [outside]
  -, rxn32770; dG'0 0.0 +/- 1.3 kcal/mol (Group contribution); BiGG U125; also called Transport of 2-acetolactate; obsolete duplicate of rxn11320, rxn13114
e- [inside] <=> e- [outside]
  -, rxn32771
6-Phospho-D-gluconate [inside] <=> 6-Phospho-D-gluconate [outside]
  -, rxn32772
6-Phospho-D-gluconate [inside] <=> 6-Phospho-D-gluconate [outside]
  -, rxn32773; obsolete duplicate of rxn32772, rxn32774
6-Phospho-D-gluconate [inside] <=> 6-Phospho-D-gluconate [outside]
  -, rxn32774; obsolete duplicate of rxn32772, rxn32773
1-Alkyl-sn-glycero-3-phosphocholine [inside] <=> 1-Alkyl-sn-glycero-3-phosphocholine [outside]
  -, rxn32783
1-18:2-2-16:0-digalactosyldiacylglycerol [inside] <=> 1-18:2-2-16:0-digalactosyldiacylglycerol [outside]
  -, rxn32784
1-18:2-2-16:0-digalactosyldiacylglycerol [inside] <=> 1-18:2-2-16:0-digalactosyldiacylglycerol [outside]
  -, rxn32786; obsolete duplicate of rxn32784
5-Hydroxyisourate [inside] <=> 5-Hydroxyisourate [outside]
  -, rxn32811
5-Hydroxyisourate [inside] <=> 5-Hydroxyisourate [outside]
  -, rxn32812; obsolete duplicate of rxn32811
4-Hydroxyphenylacetaldehyde [inside] <=> 4-Hydroxyphenylacetaldehyde [outside]
  -, rxn32826; BiGG 4HOXPACDtex, 4HOXPACDtpp; also called 4-Hydroxyphenylacetaldehyde transport; 4-hydroxyphenylacetaldehyde transport via diffusion; obsolete duplicate of rxn08006, rxn30232
N6-Dimethylallyladenine [inside] <=> N6-Dimethylallyladenine [outside]
  -, rxn32832
N6-Dimethylallyladenine [inside] <=> N6-Dimethylallyladenine [outside]
  -, rxn32833; obsolete duplicate of rxn32832, rxn32835
Isopentenyldiphosphate [inside] <=> Isopentenyldiphosphate [outside]
  -, rxn32834; BiGG IPDPtm; also called Isopentenyl diphosphate transport; isopentenyl-diphosphate transport; obsolete duplicate of rxn13332, rxn34386
N6-Dimethylallyladenine [inside] <=> N6-Dimethylallyladenine [outside]
  -, rxn32835; obsolete duplicate of rxn32832, rxn32833
Phosphocholine [inside] <=> Phosphocholine [outside]
  -, rxn32846
H2S [inside] <=> H2S [outside]
  -, rxn32852; dG'0 0.0 +/- 0.0 kcal/mol (Group contribution); MetaCyc TRANS-RXN-310; BiGG H2St, H2St1, H2St1pp, H2Stex; also called JM_Cre_673; h2s transport; h2s transport (diffusion); h2s transport via diffusion; obsolete duplicate of rxn08689, rxn08690, rxn10541, rxn29732, rxn34076, rxn38729
L-Phenylalanine [inside] <=> L-Phenylalanine [outside]
  -, rxn32859; MetaCyc RXN66-445; BiGG PHEtex; Rhea 27950, 27951, 27952, 27953; also called EX_phe_L_e; L-phenylalanine transport via diffusion; RXN66-445.ce; obsolete duplicate of rxn09118, rxn11018, rxn32861, rxn32863, rxn32865, rxn32868
L-Phenylalanine [inside] <=> L-Phenylalanine [outside]
  -, rxn32861; MetaCyc RXN66-445; BiGG PHEtex; Rhea 27950, 27951, 27952, 27953; also called EX_phe_L_e; L-phenylalanine transport via diffusion; RXN66-445.ce; obsolete duplicate of rxn09118, rxn11018, rxn32859, rxn32863, rxn32865, rxn32868
L-Phenylalanine [inside] <=> L-Phenylalanine [outside]
  -, rxn32863; MetaCyc RXN66-445; BiGG PHEtex; Rhea 27950, 27951, 27952, 27953; also called EX_phe_L_e; L-phenylalanine transport via diffusion; RXN66-445.ce; obsolete duplicate of rxn09118, rxn11018, rxn32859, rxn32861, rxn32865, rxn32868
L-Phenylalanine [inside] <=> L-Phenylalanine [outside]
  -, rxn32865; MetaCyc RXN66-445; BiGG PHEtex; Rhea 27950, 27951, 27952, 27953; also called EX_phe_L_e; L-phenylalanine transport via diffusion; RXN66-445.ce; obsolete duplicate of rxn09118, rxn11018, rxn32859, rxn32861, rxn32863, rxn32868
L-Phenylalanine [inside] <=> L-Phenylalanine [outside]
  -, rxn32868; MetaCyc RXN66-445; BiGG PHEtex; Rhea 27950, 27951, 27952, 27953; also called EX_phe_L_e; L-phenylalanine transport via diffusion; RXN66-445.ce; obsolete duplicate of rxn09118, rxn11018, rxn32859, rxn32861, rxn32863, rxn32865
N-Acetyl-alpha-D-glucosamine 1-phosphate [inside] <=> N-Acetyl-alpha-D-glucosamine 1-phosphate [outside]
  TRANS-RXNBWI-115506.cd.maizeexp.N-ACETYL-D-GLUCOSAMINE-1-P_N-ACETYL-D-GLUCOSAMINE-1-P, rxn32873; obsolete duplicate of rxn28591
D-Arabinose [inside] <=> D-Arabinose [outside]
  -, rxn32874; BiGG ARAB-Dt, U158; also called D-arabinose reversible transport; Transport of arabinose (low affinity); obsolete duplicate of rxn05499, rxn32883
Phytate [inside] <=> Phytate [outside]
  -, rxn32877; BiGG MINOHPtexi, MINOHPtn; also called inositol hexakisphosphate transport (diffusion); myo-inositol phosphate transport via diffusion; obsolete duplicate of rxn08925, rxn13346, rxn32879
FAD [inside] <=> FAD [outside]
  -, rxn32878; MetaCyc TRANS-RXN-272; also called TRANS-RXNAVI-26848.ce; TRANS-RXNBWI-3.cx; obsolete duplicate of rxn29783, rxn31563, rxn32880, rxn32882
Phytate [inside] <=> Phytate [outside]
  -, rxn32879; BiGG MINOHPtexi, MINOHPtn; also called inositol hexakisphosphate transport (diffusion); myo-inositol phosphate transport via diffusion; obsolete duplicate of rxn08925, rxn13346, rxn32877
FAD [inside] <=> FAD [outside]
  -, rxn32880; MetaCyc TRANS-RXN-272; also called TRANS-RXNAVI-26848.ce; TRANS-RXNBWI-3.cx; obsolete duplicate of rxn29783, rxn31563, rxn32878, rxn32882
FAD [inside] <=> FAD [outside]
  -, rxn32882; MetaCyc TRANS-RXN-272; also called TRANS-RXNAVI-26848.ce; TRANS-RXNBWI-3.cx; obsolete duplicate of rxn29783, rxn31563, rxn32878, rxn32880
D-Arabinose [inside] <=> D-Arabinose [outside]
  -, rxn32883; BiGG ARAB-Dt, U158; also called D-arabinose reversible transport; Transport of arabinose (low affinity); obsolete duplicate of rxn05499, rxn32874
OPC4-3-ketoacyl-CoA [inside] <=> OPC4-3-ketoacyl-CoA [outside]
  -, rxn32890
5-Hydroxymethyluracil [inside] <=> 5-Hydroxymethyluracil [outside]
  -, rxn32892
Dimethylacryloyl-CoA [inside] <=> Dimethylacryloyl-CoA [outside]
  -, rxn32894
PGF2a [inside] <=> PGF2a [outside]
  -, rxn32895; Rhea 50988, 50989, 50990, 50991
PGF2a [inside] <=> PGF2a [outside]
  -, rxn32899; Rhea 50988, 50989, 50990, 50991; obsolete duplicate of rxn32895
OPC4-3-ketoacyl-CoA [inside] <=> OPC4-3-ketoacyl-CoA [outside]
  -, rxn32900; obsolete duplicate of rxn32890
5-Hydroxymethyluracil [inside] <=> 5-Hydroxymethyluracil [outside]
  -, rxn32902; obsolete duplicate of rxn32892
CPD-171 [inside] <=> CPD-171 [outside]
  -, rxn32904; MetaCyc RXN-16594
3-Methylglutaconyl-CoA [inside] <=> 3-Methylglutaconyl-CoA [outside]
  -, rxn32905
Aminoacetone [inside] <=> Aminoacetone [outside]
  -, rxn32908; dG'0 0.0 +/- 0.8 kcal/mol (Group contribution)
ProtoporphyrinogenIX [inside] <=> ProtoporphyrinogenIX [outside]
  -, rxn32909; BiGG PPPG9tm; also called protoporphyrinogen IX transport; obsolete duplicate of rxn09721
Cys-Gly [inside] <=> Cys-Gly [outside]
  -, rxn32915; BiGG CGLYtex; also called L-Cysteinylglycine transport via diffusion; obsolete duplicate of rxn08211, rxn38732
3-Hydroxyanthranilate [inside] <=> 3-Hydroxyanthranilate [outside]
  -, rxn32916
3-Hydroxyanthranilate [inside] <=> 3-Hydroxyanthranilate [outside]
  -, rxn32918; obsolete duplicate of rxn32916
Quercetin [inside] <=> Quercetin [outside]
  -, rxn32919
Provitamin D3 [inside] <=> Provitamin D3 [outside]
  -, rxn32922; Rhea 62960, 62961, 62962, 62963
1-(9Z,12Z-octadecadienoyl)-2-(7Z-hexadecenoyl)-3-O-beta-D-galactosyl-sn-glycerol [inside] <=> 1-(9Z,12Z-octadecadienoyl)-2-(7Z-hexadecenoyl)-3-O-beta-D-galactosyl-sn-glycerol [outside]
  -, rxn32925
1-(9Z,12Z-octadecadienoyl)-2-(7Z-hexadecenoyl)-3-O-beta-D-galactosyl-sn-glycerol [inside] <=> 1-(9Z,12Z-octadecadienoyl)-2-(7Z-hexadecenoyl)-3-O-beta-D-galactosyl-sn-glycerol [outside]
  -, rxn32926; obsolete duplicate of rxn32925
1,4-Dihydroxy-2-naphthoyl-CoA [inside] <=> 1,4-Dihydroxy-2-naphthoyl-CoA [outside]
  -, rxn32930
Isoliquiritigenin [inside] <=> Isoliquiritigenin [outside]
  -, rxn32935
Campesterol [inside] <=> Campesterol [outside]
  -, rxn32942
Phosphatidylinositol-4,5-bisphosphate [inside] <=> Phosphatidylinositol-4,5-bisphosphate [outside]
  -, rxn32948
Ubiquinone-8 [inside] <=> Ubiquinone-8 [outside]
  -, rxn32949
Chlorophyll a [inside] <=> Chlorophyll a [outside]
  -, rxn32951
Adenosine [inside] <=> Adenosine [outside]
  -, rxn32952; BiGG ADNtex; also called EX_adn_e; Equilibrative nucleoside transporter; adenosine transport via diffusion; obsolete duplicate of rxn08069, rxn11000, rxn34481
3'-Phosphoadenylylselenate [inside] <=> 3'-Phosphoadenylylselenate [outside]
  -, rxn32957
Phosphatidylinositol-3,4,5-trisphosphate [inside] <=> Phosphatidylinositol-3,4,5-trisphosphate [outside]
  -, rxn32958
3-Dehydro-6-deoxoteasterone [inside] <=> 3-Dehydro-6-deoxoteasterone [outside]
  -, rxn32959
Phosphatidylinositol-3,4,5-trisphosphate [inside] <=> Phosphatidylinositol-3,4,5-trisphosphate [outside]
  -, rxn32960; obsolete duplicate of rxn32958
Inositol 1,3,4,5-tetrakisphosphate [inside] <=> Inositol 1,3,4,5-tetrakisphosphate [outside]
  -, rxn32963
Arachidonyl-CoA [inside] <=> Arachidonyl-CoA [outside]
  -, rxn32964
Dolichyl beta-D-glucosyl phosphate [inside] <=> Dolichyl beta-D-glucosyl phosphate [outside]
  -, rxn32965
Arachidonyl-CoA [inside] <=> Arachidonyl-CoA [outside]
  -, rxn32970; obsolete duplicate of rxn32964
Spermine [inside] <=> Spermine [outside]
  -, rxn32971; BiGG SPRMti, U225; also called Transport of spermine; spermine irreversible uniport; obsolete duplicate of rxn09659
Sulfate [inside] <=> Sulfate [outside]
  TRANS-RXNBWI-115401.cm.maizeexp.SULFATE_SULFATE, rxn32972; BiGG SO4tex, SO4ti, SUL1, SUL2, YGR125W; Rhea 34983, 34984, 34985, 34986; also called EX_so4_e; R_TCP13; R_TCV1; Sulfate permease 1; obsolete duplicate of rxn05238, rxn09261, rxn31171, rxn31183, rxn32975, rxn34545
Geraniol [inside] <=> Geraniol [outside]
  -, rxn32973
Sulfate [inside] <=> Sulfate [outside]
  -, rxn32975; BiGG SO4tex, SO4ti, SUL1, SUL2, YGR125W; Rhea 34983, 34984, 34985, 34986; also called EX_so4_e; R_TCP13; R_TCV1; Sulfate permease 1; obsolete duplicate of rxn05238, rxn09261, rxn31171, rxn31183, rxn32972, rxn34545
Naphthyl-2-oxomethyl-succinyl-CoA [inside] <=> Naphthyl-2-oxomethyl-succinyl-CoA [outside]
  -, rxn32976
Selenite [inside] <=> Selenite [outside]
  -, rxn32983; Rhea 34891, 34892, 34893, 34894; also called Selenite transport via diffusion
L-Galactose [inside] <=> L-Galactose [outside]
  -, rxn32986
3-Sulfinoalanine [inside] <=> 3-Sulfinoalanine [outside]
  -, rxn32994
3-Sulfinoalanine [inside] <=> 3-Sulfinoalanine [outside]
  -, rxn32995; obsolete duplicate of rxn32994, rxn33001
Mercaptopyruvate [inside] <=> Mercaptopyruvate [outside]
  -, rxn32999
3-Sulfinoalanine [inside] <=> 3-Sulfinoalanine [outside]
  -, rxn33001; obsolete duplicate of rxn32994, rxn32995
Cerebroside [inside] <=> Cerebroside [outside]
  -, rxn33002; Rhea 38899, 38900, 38901, 38902
gamma-Carotene [inside] <=> gamma-Carotene [outside]
  -, rxn33009
(CH3)2NH [inside] <=> (CH3)2NH [outside]
  -, rxn33011
S-Formylglutathione [inside] <=> S-Formylglutathione [outside]
  -, rxn33017
Riboflavin [inside] <=> Riboflavin [outside]
  -, rxn33018; MetaCyc TRANS-RXN2G6Z-79; BiGG RIBFLVtm, U138; Rhea 35015, 35016, 35017, 35018; also called Riboflavin permease; Riboflavin reversible transport; Riboflavin transport; TRANS-RXNBWI-2.cd; obsolete duplicate of rxn05224, rxn09715, rxn34403, rxn38697
1-O-Sinapoyl-beta-D-glucose [inside] <=> 1-O-Sinapoyl-beta-D-glucose [outside]
  -, rxn33020
Uridine [inside] <=> Uridine [outside]
  -, rxn33021; BiGG URItex; also called EX_uri_e; uridine transport via diffusion; obsolete duplicate of rxn09372, rxn10987
KDO [inside] <=> KDO [outside]
  -, rxn33022
Benzyl cyanide [inside] <=> Benzyl cyanide [outside]
  -, rxn33026
5,7,24(28)-Ergostatrienol [inside] <=> 5,7,24(28)-Ergostatrienol [outside]
  -, rxn33030
O2- [inside] <=> O2- [outside]
  TRANS-RXNBWI-115401.cm.maizeexp.SUPER-OXIDE_SUPER-OXIDE, rxn33031; BiGG O2Stex; also called superoxide anion transport via diffusion; obsolete duplicate of rxn09030, rxn29735, rxn33034, rxn33037
(+)-7-Isojasmonic acid [inside] <=> (+)-7-Isojasmonic acid [outside]
  -, rxn33033
O2- [inside] <=> O2- [outside]
  -, rxn33034; BiGG O2Stex; also called superoxide anion transport via diffusion; obsolete duplicate of rxn09030, rxn29735, rxn33031, rxn33037
O2- [inside] <=> O2- [outside]
  -, rxn33037; BiGG O2Stex; also called superoxide anion transport via diffusion; obsolete duplicate of rxn09030, rxn29735, rxn33031, rxn33034
(+)-7-Isojasmonic acid [inside] <=> (+)-7-Isojasmonic acid [outside]
  -, rxn33044; obsolete duplicate of rxn33033
Phosphatidyl-N-dimethylethanolamine [inside] <=> Phosphatidyl-N-dimethylethanolamine [outside]
  -, rxn33048
Manninotriose [inside] <=> Manninotriose [outside]
  -, rxn33050; obsolete duplicate of rxn29427
Zeatin [inside] <=> Zeatin [outside]
  -, rxn33051
Zeatin [inside] <=> Zeatin [outside]
  -, rxn33052; obsolete duplicate of rxn33051, rxn33053
Zeatin [inside] <=> Zeatin [outside]
  -, rxn33053; obsolete duplicate of rxn33051, rxn33052
Tiglyl-CoA [inside] <=> Tiglyl-CoA [outside]
  -, rxn33056
L-Glutamine [inside] <=> L-Glutamine [outside]
  -, rxn33058; MetaCyc TRANS-RXN-233; BiGG GLNtex; also called EX_gln_L_e; L-glutamine transport via diffusion; TRANS-RXN-231.cm; TRANS-RXN-233.cd; obsolete duplicate of rxn08625, rxn10928, rxn29086, rxn29087
p-Coumaroyl quinic acid [inside] <=> p-Coumaroyl quinic acid [outside]
  -, rxn33069
p-Coumaroyl quinic acid [inside] <=> p-Coumaroyl quinic acid [outside]
  -, rxn33071; obsolete duplicate of rxn33069
Hexadecanal [inside] <=> Hexadecanal [outside]
  -, rxn33089
(E)-geranyl phosphate [inside] <=> (E)-geranyl phosphate [outside]
  -, rxn33100
dTDP-4-oxo-6-deoxy-D-glucose [inside] <=> dTDP-4-oxo-6-deoxy-D-glucose [outside]
  -, rxn33101
Inositol 4-phosphate [inside] <=> Inositol 4-phosphate [outside]
  -, rxn33102
dTDP-4-oxo-6-deoxy-D-glucose [inside] <=> dTDP-4-oxo-6-deoxy-D-glucose [outside]
  -, rxn33103; obsolete duplicate of rxn33101, rxn33731
2'-Hydroxyferulic acid [inside] <=> 2'-Hydroxyferulic acid [outside]
  -, rxn33107
Melitose [inside] <=> Melitose [outside]
  -, rxn33111; obsolete duplicate of rxn28574
3-Methylbut-2-enal [inside] <=> 3-Methylbut-2-enal [outside]
  -, rxn33112
Phosphate [inside] <=> Phosphate [outside]
  -, rxn33113; MetaCyc TRANS-RXN-209, TRANS-RXN0-470; BiGG PIt, PItex, YER053C; Rhea 32823, 32824, 32825, 32826; also called EX_pi_e; Inorganic phosphate exchange, diffusion; JM_Cre_594; R_TCP10; obsolete duplicate of rxn09121, rxn10838, rxn13178, rxn29213, rxn31170, rxn33118, rxn33124, rxn33125, rxn34544
Putrescine [inside] <=> Putrescine [outside]
  -, rxn33115; BiGG PTRCtex, PTRCtex2; also called putrescine excretion; putrescine transport via diffusion; obsolete duplicate of rxn09216, rxn13393
3-Methylbut-2-enal [inside] <=> 3-Methylbut-2-enal [outside]
  -, rxn33117; obsolete duplicate of rxn33112
Phosphate [inside] <=> Phosphate [outside]
  -, rxn33118; MetaCyc TRANS-RXN-209, TRANS-RXN0-470; BiGG PIt, PItex, YER053C; Rhea 32823, 32824, 32825, 32826; also called EX_pi_e; Inorganic phosphate exchange, diffusion; JM_Cre_594; R_TCP10; obsolete duplicate of rxn09121, rxn10838, rxn13178, rxn29213, rxn31170, rxn33113, rxn33124, rxn33125, rxn34544
Oxidized glutathione [inside] <=> Oxidized glutathione [outside]
  -, rxn33119; BiGG GTHOXtex, GTHOXti, U224; also called Transport of oxidized glutathione; glutathione (ox) transport via diffusion; oxidized glutathione irreversible uniport; obsolete duplicate of rxn08674, rxn09677, rxn33123
Testosterone [inside] <=> Testosterone [outside]
  -, rxn33121
Testosterone [inside] <=> Testosterone [outside]
  -, rxn33122; obsolete duplicate of rxn33121
Oxidized glutathione [inside] <=> Oxidized glutathione [outside]
  -, rxn33123; BiGG GTHOXtex, GTHOXti, U224; also called Transport of oxidized glutathione; glutathione (ox) transport via diffusion; oxidized glutathione irreversible uniport; obsolete duplicate of rxn08674, rxn09677, rxn33119
Phosphate [inside] <=> Phosphate [outside]
  -, rxn33124; MetaCyc TRANS-RXN-209, TRANS-RXN0-470; BiGG PIt, PItex, YER053C; Rhea 32823, 32824, 32825, 32826; also called EX_pi_e; Inorganic phosphate exchange, diffusion; JM_Cre_594; R_TCP10; obsolete duplicate of rxn09121, rxn10838, rxn13178, rxn29213, rxn31170, rxn33113, rxn33118, rxn33125, rxn34544
Phosphate [inside] <=> Phosphate [outside]
  -, rxn33125; MetaCyc TRANS-RXN-209, TRANS-RXN0-470; BiGG PIt, PItex, YER053C; Rhea 32823, 32824, 32825, 32826; also called EX_pi_e; Inorganic phosphate exchange, diffusion; JM_Cre_594; R_TCP10; obsolete duplicate of rxn09121, rxn10838, rxn13178, rxn29213, rxn31170, rxn33113, rxn33118, rxn33124, rxn34544
5-O-Caffeoylshikimic acid [inside] <=> 5-O-Caffeoylshikimic acid [outside]
  -, rxn33126
5-O-Caffeoylshikimic acid [inside] <=> 5-O-Caffeoylshikimic acid [outside]
  -, rxn33127; obsolete duplicate of rxn33126
Acetoacetate [inside] <=> Acetoacetate [outside]
  -, rxn33136; dG'0 0.0 +/- 0.7 kcal/mol (Group contribution); MetaCyc TRANS-RXN0-281; BiGG ACACtex, U126; Rhea 29751, 29752, 29753, 29754; also called Acetoacetate transport via diffusion; EX_acac_e; TRANS-RXN0-281.cp; Transport of acetoacetate; obsolete duplicate of rxn08030, rxn10960, rxn13115, rxn29148, rxn34462
TTP [inside] <=> TTP [outside]
  -, rxn33138; BiGG DTTPt, U219; also called Transport of dTTP; dTTP reversible uniport; obsolete duplicate of rxn09686, rxn33141
TTP [inside] <=> TTP [outside]
  -, rxn33141; BiGG DTTPt, U219; also called Transport of dTTP; dTTP reversible uniport; obsolete duplicate of rxn09686, rxn33138
Fe+2 [inside] <=> Fe+2 [outside]
  -, rxn33142; MetaCyc TRANS-RXN-8; BiGG FE2t, FE2t1, FE2tex, FE2tpp, FE2utm, FEtm; Rhea 28486, 28487, 28488, 28489; also called EX_fe2_e; TRANS-RXN-8.cp; TRANS-RXNBWI-115534; ferrous iron transport; obsolete duplicate of rxn08475, rxn08476, rxn10963, rxn13286, rxn34369
2-hydroxy-2-methylbutyronitrile [inside] <=> 2-hydroxy-2-methylbutyronitrile [outside]
  -, rxn33153
3-Hydroxyisobutyrate [inside] <=> 3-Hydroxyisobutyrate [outside]
  -, rxn33156; dG'0 0.0 +/- 0.8 kcal/mol (Group contribution)
galacturonate [inside] <=> galacturonate [outside]
  -, rxn33158
3-Hydroxyisobutyrate [inside] <=> 3-Hydroxyisobutyrate [outside]
  -, rxn33161; dG'0 0.0 +/- 0.8 kcal/mol (Group contribution); obsolete duplicate of rxn33156
trdox [inside] <=> trdox [outside]
  -, rxn33162; BiGG TRDOXtp; also called oxidized thioredoxin transport via diffusion; obsolete duplicate of rxn13406
Retinol [inside] <=> Retinol [outside]
  -, rxn33167
Guanine [inside] <=> Guanine [outside]
  -, rxn33172; MetaCyc TRANS-RXN0-578; BiGG GUAt, GUAtex, GUAti, GUAtm, GUAtpp; also called EX_gua_e; Guanine transport; Guanine transport via diffusion; Guaninetransport; obsolete duplicate of rxn08682, rxn08683, rxn09746, rxn10142, rxn33177
(2E)-Tetradecenoyl-CoA [inside] <=> (2E)-Tetradecenoyl-CoA [outside]
  -, rxn33173; also called R_Intracellular_trans_Tetradec_2_enoyl_CoA_transport; obsolete duplicate of rxn31581, rxn33175
(2E)-Tetradecenoyl-CoA [inside] <=> (2E)-Tetradecenoyl-CoA [outside]
  -, rxn33175; also called R_Intracellular_trans_Tetradec_2_enoyl_CoA_transport; obsolete duplicate of rxn31581, rxn33173
Guanine [inside] <=> Guanine [outside]
  -, rxn33177; MetaCyc TRANS-RXN0-578; BiGG GUAt, GUAtex, GUAti, GUAtm, GUAtpp; also called EX_gua_e; Guanine transport; Guanine transport via diffusion; Guaninetransport; obsolete duplicate of rxn08682, rxn08683, rxn09746, rxn10142, rxn33172
Retinol [inside] <=> Retinol [outside]
  -, rxn33178; obsolete duplicate of rxn33167
Phosphoenolpyruvate [inside] <=> Phosphoenolpyruvate [outside]
  -, rxn33179; MetaCyc TRANS-RXN-210, TRANS-RXN-400; also called Transport of phopshoenolpyruvate; transport of PEP; obsolete duplicate of rxn27360, rxn33183
Phosphoenolpyruvate [inside] <=> Phosphoenolpyruvate [outside]
  -, rxn33183; MetaCyc TRANS-RXN-210, TRANS-RXN-400; also called Transport of phopshoenolpyruvate; transport of PEP; obsolete duplicate of rxn27360, rxn33179
NADPH [inside] <=> NADPH [outside]
  -, rxn33186
Maltose [inside] <=> Maltose [outside]
  -, rxn33187; MetaCyc RXN-14351, RXN0-1741, TRANS-RXN-239, TRANS-RXN0-575; BiGG MALTtexi; Rhea 29731, 29732, 29733, 29734, 33171, 33172; also called RXN0-1741.ce; TRANS-RXN4LZ-4.cd; maltoseMaltotriose transport via diffusion irreversible; obsolete duplicate of rxn08874, rxn28586, rxn29235, rxn29412, rxn33191
NADPH [inside] <=> NADPH [outside]
  -, rxn33189; obsolete duplicate of rxn33186, rxn33190, rxn33192, rxn33196, rxn33197
NADPH [inside] <=> NADPH [outside]
  -, rxn33190; obsolete duplicate of rxn33186, rxn33189, rxn33192, rxn33196, rxn33197
Maltose [inside] <=> Maltose [outside]
  -, rxn33191; MetaCyc RXN-14351, RXN0-1741, TRANS-RXN-239, TRANS-RXN0-575; BiGG MALTtexi; Rhea 29731, 29732, 29733, 29734, 33171, 33172; also called RXN0-1741.ce; TRANS-RXN4LZ-4.cd; maltoseMaltotriose transport via diffusion irreversible; obsolete duplicate of rxn08874, rxn28586, rxn29235, rxn29412, rxn33187
NADPH [inside] <=> NADPH [outside]
  -, rxn33192; obsolete duplicate of rxn33186, rxn33189, rxn33190, rxn33196, rxn33197
NADPH [inside] <=> NADPH [outside]
  -, rxn33196; obsolete duplicate of rxn33186, rxn33189, rxn33190, rxn33192, rxn33197
NADPH [inside] <=> NADPH [outside]
  -, rxn33197; obsolete duplicate of rxn33186, rxn33189, rxn33190, rxn33192, rxn33196
Selenocystathionine [inside] <=> Selenocystathionine [outside]
  -, rxn33198
Selenocystathionine [inside] <=> Selenocystathionine [outside]
  -, rxn33200; obsolete duplicate of rxn33198
4-Phospho-L-aspartate [inside] <=> 4-Phospho-L-aspartate [outside]
  -, rxn33202; dG'0 0.0 +/- 1.1 kcal/mol (Group contribution)
4-Phospho-L-aspartate [inside] <=> 4-Phospho-L-aspartate [outside]
  -, rxn33203; dG'0 0.0 +/- 1.1 kcal/mol (Group contribution); obsolete duplicate of rxn33202
p-Coumaraldehyde [inside] <=> p-Coumaraldehyde [outside]
  -, rxn33204
Octanoyl-CoA [inside] <=> Octanoyl-CoA [outside]
  -, rxn33209; also called R_Intracellular_Octanoyl_CoA_transport; obsolete duplicate of rxn31604
O-Phospho-L-homoserine [inside] <=> O-Phospho-L-homoserine [outside]
  -, rxn33214; dG'0 0.0 +/- 1.0 kcal/mol (Group contribution)
Dehydroascorbate [inside] <=> Dehydroascorbate [outside]
  -, rxn33215
Dehydroascorbate [inside] <=> Dehydroascorbate [outside]
  -, rxn33217; obsolete duplicate of rxn33215
ribose-5-phosphate [inside] <=> ribose-5-phosphate [outside]
  -, rxn33218; BiGG R5Ptex; also called R_Intracellular_D_Ribose_5_phosphatetransport; Ribose 5-phosphate transport via diffusion; obsolete duplicate of rxn09223, rxn31556
Oxidizedferredoxin [inside] <=> Oxidizedferredoxin [outside]
  -, rxn33219
Oxidizedferredoxin [inside] <=> Oxidizedferredoxin [outside]
  -, rxn33221; obsolete duplicate of rxn33219, rxn34177, rxn34178
Myristoyl-CoA [inside] <=> Myristoyl-CoA [outside]
  -, rxn33223; also called R_Intracellular_Tetradecanoyl_CoA_transport; obsolete duplicate of rxn31571
L-Cysteate [inside] <=> L-Cysteate [outside]
  -, rxn33226
4-Aminobutanal [inside] <=> 4-Aminobutanal [outside]
  -, rxn33229; dG'0 0.0 +/- 1.0 kcal/mol (Group contribution); BiGG 4ABUTNtm; also called 4-aminobutanal transport via diffusion; obsolete duplicate of rxn09796, rxn33234
L-Cysteate [inside] <=> L-Cysteate [outside]
  -, rxn33230; obsolete duplicate of rxn33226, rxn33235
4-Aminobutanal [inside] <=> 4-Aminobutanal [outside]
  -, rxn33234; dG'0 0.0 +/- 1.0 kcal/mol (Group contribution); BiGG 4ABUTNtm; also called 4-aminobutanal transport via diffusion; obsolete duplicate of rxn09796, rxn33229
L-Cysteate [inside] <=> L-Cysteate [outside]
  -, rxn33235; obsolete duplicate of rxn33226, rxn33230
2-Hydroxy-3-keto-5-methylthiopentenyl-1-phosphate [inside] <=> 2-Hydroxy-3-keto-5-methylthiopentenyl-1-phosphate [outside]
  -, rxn33236
Thiamin [inside] <=> Thiamin [outside]
  thiamin or thiamin monophosphate transport (Plastidal membrane), rxn33238; BiGG THMtex; Rhea 34919, 34920, 34921, 34922; also called EX_thm_e; Thiamine transport via diffusion; thiamin or thiamin monophosphate transport; thiamin transport; obsolete duplicate of rxn09300, rxn11006
Adenine [inside] <=> Adenine [outside]
  -, rxn33249; MetaCyc TRANS-RXN0-577; BiGG ADEtex, ADEtm, U144; also called EX_ade_e; Transport of adenine; adenine reversible transport; adenine transport via diffusion; obsolete duplicate of rxn08065, rxn09786, rxn10918
O-Acetyl-L-homoserine [inside] <=> O-Acetyl-L-homoserine [outside]
  -, rxn33254
2-Methylbutyryl-CoA [inside] <=> 2-Methylbutyryl-CoA [outside]
  -, rxn33257
2-Methylbutyryl-CoA [inside] <=> 2-Methylbutyryl-CoA [outside]
  -, rxn33260; obsolete duplicate of rxn33257
Canavanine [inside] <=> Canavanine [outside]
  -, rxn33265; MetaCyc TRANS-RXN-325
Canavanine [inside] <=> Canavanine [outside]
  -, rxn33268; MetaCyc TRANS-RXN-325; obsolete duplicate of rxn33265
L-Tyrosine [inside] <=> L-Tyrosine [outside]
  -, rxn33271; MetaCyc RXN66-446; BiGG TYRtex; Rhea 68572, 68573, 68574, 68575; also called EX_tyr_L_e; L-tyrosine transport via diffusion; RXN66-446.ce; obsolete duplicate of rxn09339, rxn10974, rxn33273
L-Tyrosine [inside] <=> L-Tyrosine [outside]
  -, rxn33273; MetaCyc RXN66-446; BiGG TYRtex; Rhea 68572, 68573, 68574, 68575; also called EX_tyr_L_e; L-tyrosine transport via diffusion; RXN66-446.ce; obsolete duplicate of rxn09339, rxn10974, rxn33271
Pyridoxamine phosphate [inside] <=> Pyridoxamine phosphate [outside]
  -, rxn33278
L-Lysine [inside] <=> L-Lysine [outside]
  -, rxn33297; MetaCyc TRANS-RXN0-569; BiGG LYSt5r, LYStex; also called EX_lys_L_e; L-lysine transport via diffusion; transport of l-lysine (secondary antiport); obsolete duplicate of rxn08856, rxn10834
Formamide [inside] <=> Formamide [outside]
  -, rxn33301; dG'0 0.0 +/- 1.1 kcal/mol (Group contribution); BiGG FRMDt; also called F or mamide efflux; Formamide efflux; obsolete duplicate of rxn13708
Amylotriose [inside] <=> Amylotriose [outside]
  -, rxn33303; BiGG MALTTRtexi; also called Maltotriose transport via diffusion irreversible; obsolete duplicate of rxn08876, rxn28588, rxn33307
H2O [inside] <=> H2O [outside]
  -, rxn33306; dG'0 0.0 +/- 0.0 kcal/mol (Group contribution); MetaCyc RXN-22387, TRANS-RXN-145, TRANS-RXN0-547, TRANS-RXN0-603; BiGG H2Ot, H2Ot5, H2Oter, H2Otex, H2Otm, H2Otn; Rhea 29667, 29668, 29669, 29670; also called EX_h2o_e; H2O transport; H2O transport via diffusion; H2Otransportviadiffusion; obsolete duplicate of rxn05319, rxn08686, rxn08687, rxn09643, rxn09745, rxn09812, rxn09838, rxn09874, rxn31175, rxn34181
Amylotriose [inside] <=> Amylotriose [outside]
  -, rxn33307; BiGG MALTTRtexi; also called Maltotriose transport via diffusion irreversible; obsolete duplicate of rxn08876, rxn28588, rxn33303
Arachidonate [inside] <=> Arachidonate [outside]
  -, rxn33309
Arachidonate [inside] <=> Arachidonate [outside]
  -, rxn33310; obsolete duplicate of rxn33309, rxn39013
hn [inside] <=> hn [outside]
  -, rxn33314; obsolete duplicate of rxn31154, rxn31378
Chlorogenate [inside] <=> Chlorogenate [outside]
  -, rxn33319; also called transport of chlorogenate (passive); obsolete duplicate of rxn12398
Glutaconyl-1-CoA [inside] <=> Glutaconyl-1-CoA [outside]
  -, rxn33326
Shikimate [inside] <=> Shikimate [outside]
  -, rxn33330; BiGG SKMtex; also called shikimate transport via diffusion; transport of shikimate (passive); obsolete duplicate of rxn09257
3-Indoleacetonitrile [inside] <=> 3-Indoleacetonitrile [outside]
  -, rxn33336
3-Indoleacetonitrile [inside] <=> 3-Indoleacetonitrile [outside]
  -, rxn33338; obsolete duplicate of rxn33336
(2E)-Octenoyl-CoA [inside] <=> (2E)-Octenoyl-CoA [outside]
  -, rxn33341; also called R_Intracellular_trans_Oct_2_enoyl_CoA_transport; obsolete duplicate of rxn31583, rxn33343
(2E)-Octenoyl-CoA [inside] <=> (2E)-Octenoyl-CoA [outside]
  -, rxn33343; also called R_Intracellular_trans_Oct_2_enoyl_CoA_transport; obsolete duplicate of rxn31583, rxn33341
Naphthalene-1,4-diol [inside] <=> Naphthalene-1,4-diol [outside]
  -, rxn33344
3-Oxodecanoyl-CoA [inside] <=> 3-Oxodecanoyl-CoA [outside]
  -, rxn33358
3-Polyprenyl-4-hydroxy-5-methoxybenzoate [inside] <=> 3-Polyprenyl-4-hydroxy-5-methoxybenzoate [outside]
  -, rxn33362
3-Oxodecanoyl-CoA [inside] <=> 3-Oxodecanoyl-CoA [outside]
  -, rxn33364; obsolete duplicate of rxn33358
3-Phosphonooxypyruvate [inside] <=> 3-Phosphonooxypyruvate [outside]
  -, rxn33366; dG'0 0.0 +/- 0.9 kcal/mol (Group contribution)
H+ [outside] + Nitrate [inside] <=> H+ [inside] + Nitrate [outside]
  -, rxn33368; also called nitratetransportoutviaprotonantiport; obsolete duplicate of rxn10977
Inositol 3,4,5,6-tetrakisphosphate [inside] <=> Inositol 3,4,5,6-tetrakisphosphate [outside]
  -, rxn33369
Ferricytochrome b5 [inside] <=> Ferricytochrome b5 [outside]
  -, rxn33371
3-Phosphonooxypyruvate [inside] <=> 3-Phosphonooxypyruvate [outside]
  -, rxn33375; dG'0 0.0 +/- 0.9 kcal/mol (Group contribution); obsolete duplicate of rxn33366, rxn34141
Ferricytochrome b5 [inside] <=> Ferricytochrome b5 [outside]
  -, rxn33378; obsolete duplicate of rxn33371, rxn33381
3-Hydroxy-L-1-pyrroline-5-carboxylate [inside] <=> 3-Hydroxy-L-1-pyrroline-5-carboxylate [outside]
  -, rxn33379
Ferricytochrome b5 [inside] <=> Ferricytochrome b5 [outside]
  -, rxn33381; obsolete duplicate of rxn33371, rxn33378
Xanthosine [inside] <=> Xanthosine [outside]
  -, rxn33384; BiGG XTSNtex; also called xanthosine transport via diffusion; obsolete duplicate of rxn09382, rxn29211
Homocysteine [inside] <=> Homocysteine [outside]
  -, rxn33393; also called homocysteine transport; homocysteine transport, chloropalst
CO2 [inside] <=> CO2 [outside]
  -, rxn33396; dG'0 0.0 +/- 0.0 kcal/mol (Group contribution); MetaCyc TRANS-RXN0-545; BiGG CO2t, CO2tex, CO2tg, CO2tm, CO2tn, CO2tp; also called CO2 transport; CO2 transport (diffusion); CO2 transport out via diffusion; CO2 transport via diffusion; obsolete duplicate of rxn05467, rxn08237, rxn08238, rxn09706, rxn09775, rxn09821, rxn09860, rxn09876, rxn31163
Propionate [inside] <=> Propionate [outside]
  -, rxn33397; dG'0 0.0 +/- 0.5 kcal/mol (Group contribution); MetaCyc TRANS-RXN0-505; BiGG PPAtex, PPAtr; also called Propionate transport, diffusion; TRANS-RXN0-505.cp; propanoate transport; propionate transport via diffusion; obsolete duplicate of rxn09172, rxn10836, rxn29233, rxn34524
Succinyl-CoA [inside] <=> Succinyl-CoA [outside]
  -, rxn33410; also called R_Intracellular_Succinyl_CoA_transport; obsolete duplicate of rxn31552
L-Proline [inside] <=> L-Proline [outside]
  -, rxn33419; BiGG PROtex, PROtm, U120; also called EX_pro_L_e; L-proline transport via diffusion; L-proline transport, diffusion; Transport of L-proline; obsolete duplicate of rxn09193, rxn09720, rxn10945, rxn33420
L-Proline [inside] <=> L-Proline [outside]
  -, rxn33420; BiGG PROtex, PROtm, U120; also called EX_pro_L_e; L-proline transport via diffusion; L-proline transport, diffusion; Transport of L-proline; obsolete duplicate of rxn09193, rxn09720, rxn10945, rxn33419
Oxidized rubredoxin [inside] <=> Oxidized rubredoxin [outside]
  -, rxn33421
Reduced-Ferroproteins [inside] <=> Reduced-Ferroproteins [outside]
  -, rxn33422
Sucrose [inside] <=> Sucrose [outside]
  -, rxn33423; BiGG SUCRtex; also called R_TCV4; TRANS-RXNBWI-115454.ce; sucrose transport transport via diffusion; obsolete duplicate of rxn09275, rxn28594, rxn31186
C07118 [outside] <=> Benzoyl acetyl-CoA [inside]
  -, rxn33424; not balanced as written (CPDFORMERROR)